SEMA3F-AS1 (Homo sapiens): relations recorded in Comparative Toxicogenomics Database

SEMA3F-AS1 is affected by rifampicin [PMID 24552687].